Organism: Burkholderia mallei (strain SAVP1)

Member: 7-cyano-7-deazaguanine synthase, gene queC (BMASAVP1_A2795), UniProt A1V788, EC 6.3.4.20
  7-carboxy-7-carbaguanine + NH4(+) + 2 ATP => 7-cyano-7-carbaguanine + 2 AMP + 2 diphosphate + 2 H(+) [RHEA:27982]
  7-carboxy-7-carbaguanine + ATP + H(+) => 7-carboxyadenylyl-7-carbaguanine + diphosphate [RHEA:85175]
  7-carboxyadenylyl-7-carbaguanine + NH4(+) => 7-amido-7-carbaguanine + AMP + 2 H(+) [RHEA:85179]
  7-amido-7-carbaguanine + ATP => 7-iminomethyladenylyl-7-carbaguanine + diphosphate [RHEA:85183]
  7-iminomethyladenylyl-7-carbaguanine => 7-cyano-7-carbaguanine + AMP + H(+) [RHEA:85187]
  Cofactors: Zn(2+)
  Function: Catalyzes the ATP-dependent conversion of 7-carboxy-7-deazaguanine (CDG) to 7-cyano-7-deazaguanine (preQ(0)).
  Evidence for the pathway: by sequence model

Pathway: 7-cyano-7-deazaguanine biosynthesis (purine metabolism) in Burkholderia mallei (strain SAVP1).
